MKX (mohawk homeobox)
Homo sapiens, CollecTRI

Content: signed transcription factor to target gene interactions collected from curated and text-mined resources

Activated targets (7):
- SOX6 (SRY-box transcription factor 6): ExTRI, GOA; PMID 22923612
- MYOD1 (myogenic differentiation 1): ExTRI (sign from the factor's usual mode); PMID 24814716
- TGFB1 (transforming growth factor beta 1): CytReg; PMID 25332192
- SOX5 (SRY-box transcription factor 5): SIGNOR; PMID 33115953
- RUNX2 (RUNX family transcription factor 2): SIGNOR; PMID 33115953
- TGFB2 (transforming growth factor beta 2): CytReg; PMID 25332192
- SCX (scleraxis bHLH transcription factor): SIGNOR; PMID 33115953
